Pathway: acetyl-CoA biosynthesis
Organism: Clostridium botulinum (strain Alaska E43 / Type E3)

Class: Metabolic intermediate biosynthesis

Sub-pathway: acetyl-CoA from acetate
Step 1 of 2: Acetate kinase, gene ackA (CLH_1186), UniProt B2V4D1, EC 2.7.2.1
  acetate + ATP = acetyl phosphate + ADP [RHEA:11352]
  Cofactors: Mg(2+), Mn(2+)
  Location: Cytoplasm
  Function: Catalyzes the formation of acetyl phosphate from acetate and ATP. Can also catalyze the reverse reaction.
  Evidence for the pathway: by sequence model
